One subsystem of Ankrah2021 - Genome scale metabolic model of Drosophila gut microbe Lactobacillus brevis (BioModels MODEL2002040005), a genome-scale metabolic model of Levilactobacillus brevis: 3 reactions and 4 genes.

- H+ + NADH + Phenylpyruvate <-> NAD+ + Phenyl lactate in the cytoplasm. PHLDH, encoded by non-geneassociatedreaction.
- H+ + Phenylpyruvate -> CO2 + Phenylacetaldehyde in the cytoplasm. PHPDC (EC 4.1.1.43), encoded by non-geneassociatedreaction.
- H+ + NADH + Phenylacetaldehyde -> NAD+ + Phenylethyl alcohol in the cytoplasm. Aryl alcohol dehydrogenase (EC 1.1.1.90), encoded by LbDm2_1075 or LbDm2_0383 or LbDm2_1855.

Genes: LbDm2_1075, LbDm2_0383, LbDm2_1855, non-geneassociatedreaction

Subsystem: Phenylalanine metabolism